Ethinyl Estradiol
Lithobates sylvaticus, Comparative Toxicogenomics Database, MeSH D004997

Ethinyl Estradiol results in increased expression of mRNA:
- DHCR7, HDLBP, VTGA2.L (PMID 23143038)
